papla-GEM: Glycolysis
Organism: Papiliotrema laurentii
65 reactions and 49 genes.

1. 3-methyl-2-oxobutanoate decarboxylase (r_0062), EC 4.1.1.-, 4.1.1.1, 4.1.1.43, 4.1.1.74
   3-methyl-2-oxobutanoate + H+ → CO2 + isobutyraldehyde  (cytoplasm)
   Genes: PAPLA_01152

2. aldehyde dehydrogenase (isobutyl alcohol, NAD) (r_0182), EC 1.1.1.-, 1.1.1.1, 1.1.1.284
   H+ + isobutyraldehyde + NADH → isobutanol + NAD  (cytoplasm)
   Genes: PAPLA_02635 or PAPLA_04110

3. aldehyde dehydrogenase (isobutyl alcohol, NADP) (r_0184), EC 1.1.1.2
   H+ + isobutyraldehyde + NADPH → isobutanol + NADP(+)  (cytoplasm)
   Genes: PAPLA_00744 or PAPLA_01225 or PAPLA_02850 or PAPLA_03428

4. aldehyde dehydrogenase (acetaldehyde, NADP) (r_0173), EC 1.2.1.4
   acetaldehyde + H2O + NADP(+) → acetate + 2 H+ + NADPH  (cytoplasm)
   Genes: PAPLA_01760 or PAPLA_02435 or PAPLA_03515 or PAPLA_04152 or PAPLA_04722 or PAPLA_05667

5. acetyl-CoA synthetase (r_0112), EC 6.2.1.1
   acetate + ATP + CoA → acetyl-CoA + AMP + diphosphate  (cytoplasm)
   Genes: PAPLA_05332

6. aldehyde dehydrogenase (indole-3-acetaldehyde, NADP) (r_0177), EC 1.2.1.4
   H2O + indol-3-ylacetaldehyde + NADP(+) → 2 H+ + indole-3-acetate + NADPH  (cytoplasm)
   Genes: PAPLA_01760 or PAPLA_02435 or PAPLA_03515 or PAPLA_04152 or PAPLA_04722 or PAPLA_05667

7. 3-methyl-2-oxopentanoate decarboxylase (r_0064), EC 4.1.1.-, 4.1.1.1, 4.1.1.43, 4.1.1.74
   (S)-3-methyl-2-oxopentanoate + H+ → 2-methylbutanal + CO2  (cytoplasm)
   Genes: PAPLA_01152

8. aldehyde dehydrogenase (2-methylbutanol, NAD) (r_0166), EC 1.1.1.-, 1.1.1.1, 1.1.1.284
   2-methylbutanal + H+ + NADH → 2-methylbutanol + NAD  (cytoplasm)
   Genes: PAPLA_02635 or PAPLA_04110

9. aldehyde dehydrogenase (2-methylbutanol, NADP) (r_0168), EC 1.1.1.-, 1.1.1.2
   2-methylbutanal + H+ + NADPH → 2-methylbutanol + NADP(+)  (cytoplasm)
   Genes: PAPLA_00744 or PAPLA_01202 or PAPLA_01225 or PAPLA_02343 or PAPLA_02850 or PAPLA_03365 or PAPLA_03428 or PAPLA_03526 or PAPLA_03552 or PAPLA_04010 or PAPLA_04694 or PAPLA_04731 or PAPLA_06040

10. 4-methyl-2-oxopentanoate decarboxylase (r_0072), EC 4.1.1.-
   4-methyl-2-oxopentanoate + H+ → 3-methylbutanal + CO2  (cytoplasm)
   Genes: PAPLA_01152

11. aldehyde dehydrogenase (isoamyl alcohol, NAD) (r_0179), EC 1.1.1.-, 1.1.1.1, 1.1.1.284
   3-methylbutanal + H+ + NADH → isoamylol + NAD  (cytoplasm)
   Genes: PAPLA_02635 or PAPLA_04110

12. aldehyde dehydrogenase (isoamyl alcohol, NADP) (r_0181), EC 1.1.1.2
   3-methylbutanal + H+ + NADPH → isoamylol + NADP(+)  (cytoplasm)
   Genes: PAPLA_00744 or PAPLA_01225 or PAPLA_02850 or PAPLA_03428

13. acetyl-CoA synthetase nuclear (r_0114), EC 6.2.1.1
   acetate + ATP + CoA → acetyl-CoA + AMP + diphosphate  (nucleus)
   Genes: PAPLA_05332

14. mitochondrial alcohol dehydrogenase (r_0165), EC 1.1.1.1
   acetaldehyde + H+ + NADH → ethanol + NAD  (mitochondrion)
   Genes: PAPLA_02635

15. aldehyde dehydrogenase (2-methylbutanol, NAD) (r_0167), EC 1.1.1.1
   2-methylbutanal + H+ + NADH → 2-methylbutanol + NAD  (mitochondrion)
   Genes: PAPLA_02635

16. aldehyde dehydrogenase (2-phenylethanol, NAD) (r_0169), EC 1.1.1.-, 1.1.1.1, 1.1.1.284
   H+ + NADH + phenylacetaldehyde → 2-phenylethanol + NAD  (cytoplasm)
   Genes: PAPLA_02635 or PAPLA_04110

17. aldehyde dehydrogenase (2-phenylethanol, NAD) (r_0170), EC 1.1.1.1
   H+ + NADH + phenylacetaldehyde → 2-phenylethanol + NAD  (mitochondrion)
   Genes: PAPLA_02635

18. aldehyde dehydrogenase (2-phenylethanol, NADP) (r_0171), EC 1.1.1.2
   H+ + NADPH + phenylacetaldehyde → 2-phenylethanol + NADP(+)  (cytoplasm)
   Genes: PAPLA_00744 or PAPLA_01225 or PAPLA_02850 or PAPLA_03428

19. aldehyde dehydrogenase (3-aminopropanal, NAD) (r_0172), EC 1.2.1.3
   3-aminopropanal + H2O + NAD → beta-alanine + 2 H+ + NADH  (cytoplasm)
   Genes: PAPLA_01760 or PAPLA_02435 or PAPLA_03515 or PAPLA_04152 or PAPLA_04722 or PAPLA_05667

20. aldehyde dehydrogenase (acetylaldehyde, NAD) (r_0174), EC 1.2.1.5
   acetaldehyde + H2O + NAD → acetate + 2 H+ + NADH  (mitochondrion)
   Genes: PAPLA_00036 or PAPLA_01760 or PAPLA_02435 or PAPLA_03515 or PAPLA_04152 or PAPLA_04722 or PAPLA_05667

21. acetyl-CoA synthetase (r_0113), EC 6.2.1.1
   acetate + ATP + CoA → acetyl-CoA + AMP + diphosphate  (mitochondrion)
   Genes: PAPLA_05332

22. aldehyde dehydrogenase (acetylaldehyde, NADP) (r_0175), EC 1.2.1.5
   acetaldehyde + H2O + NADP(+) → acetate + 2 H+ + NADPH  (mitochondrion)
   Genes: PAPLA_00036 or PAPLA_01760 or PAPLA_02435 or PAPLA_03515 or PAPLA_04152 or PAPLA_04722 or PAPLA_05667

23. aldehyde dehydrogenase (indole-3-acetaldehyde, NAD) (r_0176), EC 1.2.1.5
   H2O + indol-3-ylacetaldehyde + NAD → 2 H+ + indole-3-acetate + NADH  (mitochondrion)
   Genes: PAPLA_00036 or PAPLA_01760 or PAPLA_02435 or PAPLA_03515 or PAPLA_04152 or PAPLA_04722 or PAPLA_05667

24. aldehyde dehydrogenase (indole-3-acetaldehyde, NADP) (r_0178), EC 1.2.1.5
   H2O + indol-3-ylacetaldehyde + NADP(+) → 2 H+ + indole-3-acetate + NADPH  (mitochondrion)
   Genes: PAPLA_00036 or PAPLA_01760 or PAPLA_02435 or PAPLA_03515 or PAPLA_04152 or PAPLA_04722 or PAPLA_05667

25. aldehyde dehydrogenase (isoamyl alcohol, NAD) (r_0180), EC 1.1.1.1
   3-methylbutanal + H+ + NADH → isoamylol + NAD  (mitochondrion)
   Genes: PAPLA_02635

26. aldehyde dehydrogenase (isobutyl alcohol, NAD) (r_0183), EC 1.1.1.1
   H+ + isobutyraldehyde + NADH → isobutanol + NAD  (mitochondrion)
   Genes: PAPLA_02635

27. aldehyde dehydrogenase (phenylacetaldehyde, NAD) (r_0185), EC 1.2.1.3
   H2O + NAD + phenylacetaldehyde → 2 H+ + NADH + phenylacetic acid  (cytoplasm)
   Genes: PAPLA_01760 or PAPLA_02435 or PAPLA_03515 or PAPLA_04152 or PAPLA_04722 or PAPLA_05667

28. aldehyde dehydrogenase (tryptophol, NAD) (r_0187), EC 1.1.1.1
   H+ + indol-3-ylacetaldehyde + NADH → NAD + tryptophol  (mitochondrion)
   Genes: PAPLA_02635

29. Aminobutyraldehyde dehydrogenase (r_0201), EC 1.2.1.5
   4-aminobutanal + H2O + NAD → gamma-aminobutyrate + 2 H+ + NADH  (mitochondrion)
   Genes: PAPLA_00036 or PAPLA_01760 or PAPLA_02435 or PAPLA_03515 or PAPLA_04152 or PAPLA_04722 or PAPLA_05667

30. D-fructose 1-phosphate D-glyceraldehyde-3-phosphate-lyase (r_0322), EC 4.1.2.13
   D-fructose 1-phosphate ⇌ D-glyceraldehyde + dihydroxyacetone phosphate  (cytoplasm)
   Genes: PAPLA_03603

31. fructose-bisphosphate aldolase (r_0450), EC 4.1.2.13
   D-fructose 1,6-bisphosphate ⇌ dihydroxyacetone phosphate + glyceraldehyde 3-phosphate  (cytoplasm)
   Genes: PAPLA_03603

32. sedoheptulose 1,7-bisphosphate D-glyceraldehyde-3-phosphate-lyase (r_0990), EC 4.1.2.13
   sedoheptulose 1,7-bisphosphate ⇌ D-erythrose 4-phosphate + dihydroxyacetone phosphate  (cytoplasm)
   Genes: PAPLA_03603

33. triose-phosphate isomerase (r_1054), EC 5.3.1.1
   dihydroxyacetone phosphate ⇌ glyceraldehyde 3-phosphate  (cytoplasm)
   Genes: PAPLA_00094

34. glyceraldehyde-3-phosphate dehydrogenase (r_0486), EC 1.2.1.12
   glyceraldehyde 3-phosphate + NAD + phosphate ⇌ 1,3-bisphospho-D-glycerate + H+ + NADH  (cytoplasm)
   Genes: PAPLA_01396

35. diphosphoglyceromutase (r_0356), EC 5.4.2.11
   1,3-bisphospho-D-glycerate ⇌ 2,3-bisphospho-D-glyceric acid + H+  (cytoplasm)

36. phosphoglycerate kinase (r_0892), EC 2.7.2.3
   1,3-bisphospho-D-glycerate + ADP ⇌ 3-phosphonato-D-glycerate(3-) + ATP  (cytoplasm)

37. phosphoglycerate mutase (r_0893), EC 5.4.2.11
   3-phosphonato-D-glycerate(3-) ⇌ 2-phospho-D-glyceric acid  (cytoplasm)
   Genes: PAPLA_02614

38. enolase (r_0366), EC 4.2.1.11
   2-phospho-D-glyceric acid ⇌ H2O + phosphoenolpyruvate  (cytoplasm)

39. pyruvate kinase (r_0962), EC 2.7.1.40
   ADP + H+ + phosphoenolpyruvate → ATP + pyruvate  (cytoplasm)
   Genes: PAPLA_05564

40. pyruvate decarboxylase (r_0959), EC 4.1.1.-, 4.1.1.1, 4.1.1.43, 4.1.1.74
   H+ + pyruvate → acetaldehyde + CO2  (cytoplasm)
   Genes: PAPLA_01152

41. acetaldehyde condensation (r_0095), EC 4.1.1.-, 4.1.1.1, 4.1.1.43, 4.1.1.74
   2 acetaldehyde → (R)-acetoin  (cytoplasm)
   Genes: PAPLA_01152

42. pyruvate decarboxylase (acetoin-forming) (r_0960), EC 4.1.1.-, 4.1.1.1, 4.1.1.43, 4.1.1.74
   acetaldehyde + H+ + pyruvate → (R)-acetoin + CO2  (cytoplasm)
   Genes: PAPLA_01152

43. alcohol dehydrogenase, (acetaldehyde to ethanol) (r_2115), EC 1.1.1.1
   acetaldehyde + H+ + NADH → ethanol + NAD  (cytoplasm)
   Genes: PAPLA_02635

44. alcohol dehydrogenase (ethanol to acetaldehyde) (r_0163), EC 1.1.1.1
   ethanol + NAD → acetaldehyde + H+ + NADH  (cytoplasm)
   Genes: PAPLA_02635

45. acetaldehyde dehydrogenase (r_2116), EC 1.2.1.3
   acetaldehyde + H2O + NAD → acetate + H+ + NADH  (cytoplasm)
   Genes: PAPLA_00036 or PAPLA_01760 or PAPLA_02435 or PAPLA_03515 or PAPLA_04152 or PAPLA_04722 or PAPLA_05667

46. formaldehyde dehydrogenase (r_0443), EC 1.1.1.-, 1.1.1.1, 1.1.1.284
   formaldehyde + glutathione + NAD → H+ + NADH + S-formylglutathione  (cytoplasm)
   Genes: PAPLA_04110

47. hexokinase (D-fructose:ATP) (r_0533), EC 2.7.1.1
   ATP + D-fructose → ADP + D-fructose 6-phosphate + H+  (cytoplasm)
   Genes: PAPLA_01860 or PAPLA_03777

48. glucose-6-phosphate isomerase (r_0467), EC 5.3.1.9
   D-glucose 6-phosphate ⇌ D-fructose 6-phosphate  (cytoplasm)
   Genes: PAPLA_03864

49. phosphofructokinase (r_0886), EC 2.7.1.11
   ATP + D-fructose 6-phosphate → ADP + D-fructose 1,6-bisphosphate + H+  (cytoplasm)
   Genes: PAPLA_01164

50. fructose-bisphosphatase (r_0449), EC 3.1.3.11
   D-fructose 1,6-bisphosphate + H2O → D-fructose 6-phosphate + phosphate  (cytoplasm)
   Genes: PAPLA_04632

51. hexokinase (D-glucose:ATP) (r_0534), EC 2.7.1.1, 2.7.1.2
   ATP + D-glucose → ADP + D-glucose 6-phosphate + H+  (cytoplasm)
   Genes: PAPLA_01860 or PAPLA_03777

52. phosphoglucomutase (r_0888), EC 5.4.2.2
   D-glucose 6-phosphate ⇌ D-glucose 1-phosphate  (cytoplasm)

53. hexokinase (D-mannose:ATP) (r_0535), EC 2.7.1.1
   ATP + D-mannose → ADP + D-mannose 6-phosphate + H+  (cytoplasm)
   Genes: PAPLA_01860 or PAPLA_03777

54. indole-3-pyruvate decarboxylase (r_0567), EC 4.1.1.-, 4.1.1.1, 4.1.1.43, 4.1.1.74
   H+ + indole-3-pyruvate → CO2 + indol-3-ylacetaldehyde  (cytoplasm)
   Genes: PAPLA_01152

55. aldehyde dehydrogenase (tryptophol, NAD) (r_0186), EC 1.1.1.-, 1.1.1.1, 1.1.1.284
   H+ + indol-3-ylacetaldehyde + NADH → NAD + tryptophol  (cytoplasm)
   Genes: PAPLA_02635 or PAPLA_04110

56. phosphoenolpyruvate carboxykinase (r_0884), EC 4.1.1.49
   ATP + oxaloacetate → ADP + CO2 + phosphoenolpyruvate  (cytoplasm)
   Genes: PAPLA_06248

57. pyruvate dehydrogenase (r_0961), EC 1.2.4.1, 1.8.1.4, 2.3.1.12
   CoA + NAD + pyruvate → acetyl-CoA + CO2 + NADH  (mitochondrion)
   Genes: PAPLA_04542 or (PAPLA_04816 and PAPLA_02580 and PAPLA_02484 and PAPLA_00369 and PAPLA_00369) or PAPLA_02883

58. UDPglucose 4-epimerase (r_1070), EC 5.1.3.2, 5.1.3.3
   UDP-D-glucose ⇌ UDP-D-galactose  (cytoplasm)
   Genes: PAPLA_04096 or PAPLA_05330

59. phosphopentomutase (r_0907), EC 5.4.2.2, 5.4.2.7
   alpha-D-ribose 1-phosphate(2-) ⇌ ribose-5-phosphate  (cytoplasm)

60. tetrahydrofolate aminomethyltransferase (r_1030), EC 1.4.4.2, 1.8.1.4, 2.1.2.10
   5,10-methenyl-THF + H2O → 5-formyltetrahydrofolic acid + H+  (mitochondrion)
   Genes: PAPLA_06127 and PAPLA_02484 and PAPLA_00539

61. glycine-cleavage complex (lipoamide) (r_0505), EC 1.2.4.2, 1.4.4.2, 1.8.1.4, 2.1.2.10, 2.3.1.61
   dihydrolipoamide + NAD → H+ + lipoamide + NADH  (mitochondrion)
   Genes: (PAPLA_03685 and PAPLA_02484 and PAPLA_01932) or PAPLA_03721 or (PAPLA_03685 and PAPLA_02484 and PAPLA_01932) or PAPLA_03721 or PAPLA_01932 or PAPLA_03721

62. oxoglutarate dehydrogenase (lipoamide) (r_0832), EC 1.2.4.2, 1.8.1.4, 2.3.1.61
   2-oxoglutarate + H+ + lipoamide → CO2 + S(8)-succinyldihydrolipoamide  (mitochondrion)
   Genes: (PAPLA_03685 and PAPLA_02484 and PAPLA_01932) or PAPLA_03721

63. oxoglutarate dehydrogenase (dihydrolipoamide S-succinyltransferase) (r_0831), EC 1.2.4.2, 1.8.1.4, 2.3.1.61
   CoA + S(8)-succinyldihydrolipoamide → dihydrolipoamide + succinyl-CoA  (mitochondrion)
   Genes: (PAPLA_03685 and PAPLA_02484 and PAPLA_01932) or PAPLA_03721

64. phosphofructokinase (s7p) (r_0887), EC 2.7.1.11
   ATP + sedoheptulose 7-phosphate → ADP + H+ + sedoheptulose 1,7-bisphosphate  (cytoplasm)
   Genes: PAPLA_01164

65. sedoheptulose bisphosphatase (r_2126), EC 3.1.3.37
   sedoheptulose 1,7-bisphosphate → phosphate + sedoheptulose 7-phosphate  (cytoplasm)
   Genes: PAPLA_05868

Genes: PAPLA_01152, PAPLA_05332, PAPLA_02635, PAPLA_04110, PAPLA_00744, PAPLA_01202, PAPLA_01225, PAPLA_02343, PAPLA_02850, PAPLA_03365, PAPLA_03428, PAPLA_03526, PAPLA_03552, PAPLA_04010, PAPLA_04694, PAPLA_04731, PAPLA_06040, PAPLA_01760, PAPLA_02435, PAPLA_03515, PAPLA_04152, PAPLA_04722, PAPLA_05667, PAPLA_00036, PAPLA_03603, PAPLA_04632, PAPLA_03864, PAPLA_01396, PAPLA_03685, PAPLA_02484, PAPLA_01932, PAPLA_03721, PAPLA_01860, PAPLA_03777, PAPLA_06248, PAPLA_01164, PAPLA_04542, PAPLA_04816, PAPLA_02580, PAPLA_00369, PAPLA_02883, PAPLA_05564, PAPLA_00094, PAPLA_04096, PAPLA_05330, PAPLA_05868, PAPLA_02614, PAPLA_06127, PAPLA_00539